Pathway: L-methionine biosynthesis via de novo pathway
Organism: Staphylococcus epidermidis (strain ATCC 35984 / DSM 28319 / BCRC 17069 / CCUG 31568 / BM 3577 / RP62A)

Class: Amino-acid biosynthesis

Sub-pathway: L-methionine from L-homocysteine (MetE route)
Step 1 of 1: 5-methyltetrahydropteroyltriglutamate--homocysteine methyltransferase, gene metE (SERP0034), UniProt Q5HS05, EC 2.1.1.14
  5-methyltetrahydropteroyltri-L-glutamate + L-homocysteine = tetrahydropteroyltri-L-glutamate + L-methionine [RHEA:21196]
  Cofactors: Zn(2+)
  Evidence for the pathway: by sequence model
